One subsystem of sintGEM, a genome-scale metabolic model of Sungouiella intermedia: 78 reactions and 48 genes.

1. 3',5'-cyclic-nucleotide phosphodiesterase, EC 3.1.4.53
   3',5'-cyclic dAMP + H2O -> dAMP + H+  (cytoplasm)
   Genes: YOR360C

2. 3',5'-cyclic-nucleotide phosphodiesterase, EC 3.1.4.53
   3',5'-cyclic IMP + H2O -> H+ + IMP  (cytoplasm)
   Genes: YOR360C

3. 5'-nucleotidase (IMP), EC 3.1.3.99
   H2O + IMP -> inosine + phosphate  (cytoplasm)
   Genes: YOR155C
   Evidence: PMID 12735798

4. inosine phosphorylase, EC 2.4.2.1
   inosine + phosphate <-> alpha-D-ribose 1-phosphate(2-) + hypoxanthine  (cytoplasm)
   Genes: YLR209C
   Evidence: PMID 23670538

5. phosphopentomutase, EC 5.4.2.2, 5.4.2.7
   alpha-D-ribose 1-phosphate(2-) <-> ribose-5-phosphate  (cytoplasm)
   Genes: YKL127W or YMR278W

6. phosphoribosylpyrophosphate synthetase, EC 2.7.6.1
   ATP + ribose-5-phosphate -> AMP + H+ + PRPP  (cytoplasm)
   Genes: (YKL181W and YBL068W) or (YKL181W and YHL011C) or (YBL068W and YOL061W)
   Evidence: PMID 10212224

7. adenine phosphoribosyltransferase, EC 2.4.2.7
   adenine + PRPP -> AMP + diphosphate  (cytoplasm)
   Genes: YML022W
   Evidence: PMID 9864350

8. guanine phosphoribosyltransferase, EC 2.4.2.8
   guanine + PRPP -> diphosphate + GMP  (cytoplasm)
   Genes: YDR399W

9. guanylate kinase, EC 2.7.4.8
   ATP + GMP -> ADP + GDP  (cytoplasm)
   Genes: YDR454C

10. guanylate kinase (GMP:dATP), EC 2.7.4.8
   dATP + GMP <-> dADP + GDP  (cytoplasm)
   Genes: YDR454C

11. nucleoside diphosphate kinase, EC 2.7.4.6
   ATP + dADP -> ADP + dATP  (cytoplasm)
   Genes: YKL067W

12. hypoxanthine phosphoribosyltransferase (Hypoxanthine), EC 2.4.2.8
   hypoxanthine + PRPP -> diphosphate + IMP  (cytoplasm)
   Genes: YDR399W

13. adenylosuccinate synthase, EC 6.3.4.4
   GTP + IMP + L-aspartate -> adenylo-succinate + GDP + 2 H+ + phosphate  (cytoplasm)
   Genes: YNL220W

14. adenylosuccinate lyase, EC 4.3.2.2
   adenylo-succinate <-> AMP + fumarate  (cytoplasm)
   Genes: YLR359W

15. IMP dehydrogenase, EC 1.1.1.205
   H2O + IMP + NAD -> H+ + NADH + xanthosine-5-phosphate  (cytoplasm)
   Genes: YML056C
   Evidence: PMID 11003640

16. GMP synthase, EC 6.3.5.2
   ATP + H2O + L-glutamine + xanthosine-5-phosphate -> AMP + diphosphate + GMP + 2 H+ + L-glutamate  (cytoplasm)
   Genes: YMR217W

17. inosine monophosphate cyclohydrolase, EC 2.1.2.3, 3.5.4.10
   phosphoribosyl-formamido-carboxamide <-> H2O + IMP  (cytoplasm)
   Genes: YMR120C

18. phosphoribosylpyrophosphate amidotransferase, EC 2.4.2.14
   H2O + L-glutamine + PRPP -> 5-phosphoribosylamine + diphosphate + L-glutamate  (cytoplasm)
   Genes: YMR300C

19. phosphoribosylglycinamidine synthetase, EC 6.3.3.1, 6.3.4.13
   5-phosphoribosylamine + ATP + L-glycine -> 5-phospho-ribosyl-glycineamide + ADP + H+ + phosphate  (cytoplasm)
   Genes: YGL234W

20. glycinamide ribotide transformylase, EC 2.1.2.2
   10-formyl-THF + 5-phospho-ribosyl-glycineamide -> 5'-phosphoribosyl-N-formylglycineamide + H+ + THF  (cytoplasm)
   Genes: YDR408C

21. 5'-phosphoribosylformyl glycinamidine synthetase, EC 6.3.5.3
   5'-phosphoribosyl-N-formylglycineamide + ATP + H2O + L-glutamine -> 5'-phosphoribosyl-N-formylglycineamidine + ADP + H+ + L-glutamate + phosphate  (cytoplasm)
   Genes: YGR061C

22. phopshoribosylaminoimidazole synthetase, EC 6.3.3.1, 6.3.4.13
   5'-phosphoribosyl-N-formylglycineamidine + ATP -> 5'-phosphoribosyl-5-aminoimidazole + ADP + 2 H+ + phosphate  (cytoplasm)
   Genes: YGL234W

23. phosphoribosylaminoimidazole-carboxylase, EC 4.1.1.21
   5'-phosphoribosyl-5-aminoimidazole + ATP + CO2 + H2O -> ADP + H+ + phosphate + phosphoribosyl-carboxy-aminoimidazole  (cytoplasm)
   Genes: YOR128C

24. phosphoribosyl amino imidazolesuccinocarbozamide synthetase, EC 6.3.2.6
   ATP + L-aspartate + phosphoribosyl-carboxy-aminoimidazole -> 5'-phosphoribosyl-4-(N-succinocarboxamide)-5-aminoimidazole + ADP + H+ + phosphate  (cytoplasm)
   Genes: YAR015W

25. adenylosuccinate lyase (AICAR), EC 4.3.2.2
   5'-phosphoribosyl-4-(N-succinocarboxamide)-5-aminoimidazole -> AICAR + fumarate  (cytoplasm)
   Genes: YLR359W

26. phosphoribosylaminoimidazolecarboxamide formyltransferase, EC 2.1.2.3, 3.5.4.10
   10-formyl-THF + AICAR <-> phosphoribosyl-formamido-carboxamide + THF  (cytoplasm)
   Genes: YMR120C

27. guanosine phosphorylase, EC 2.4.2.1
   guanosine + phosphate <-> alpha-D-ribose 1-phosphate(2-) + guanine  (cytoplasm)
   Genes: YLR209C
   Evidence: PMID 23670538

28. guanine deaminase, EC 3.5.4.3
   guanine + H+ + H2O -> 9H-xanthine + ammonium  (cytoplasm)
   Genes: YDL239C or YDL239C
   Evidence: PMID 15565584

29. 3',5'-cyclic-nucleotide phosphodiesterase, EC 3.1.4.53
   3',5'-cyclic GMP + H2O -> GMP + H+  (cytoplasm)
   Genes: YOR360C

30. 3',5'-cyclic-nucleotide phosphodiesterase, EC 3.1.4.53
   3',5'-cyclic CMP + H2O -> CMP + H+  (cytoplasm)
   Genes: YOR360C

31. adenine deaminase, EC 3.5.4.2
   adenine + H+ + H2O -> ammonium + hypoxanthine  (cytoplasm)
   Genes: YNL141W

32. adenosine deaminase, EC 3.5.4.2
   adenosine + H+ + H2O -> ammonium + inosine  (cytoplasm)
   Genes: YNL141W

33. adenosine kinase, EC 2.7.1.20
   adenosine + ATP -> ADP + AMP + H+  (cytoplasm)
   Genes: YJR105W

34. adenosine monophosphate deaminase, EC 3.5.4.6
   AMP + H+ + H2O -> ammonium + IMP  (cytoplasm)
   Genes: YML035C

35. adenylate cyclase, EC 4.6.1.1
   ATP -> 3',5'-cyclic AMP + diphosphate  (cytoplasm)
   Genes: YJL005W

36. 3',5'-cyclic-nucleotide phosphodiesterase, EC 3.1.4.17, 3.1.4.53
   3',5'-cyclic AMP + H2O -> AMP + H+  (cytoplasm)
   Genes: YGL248W or YOR360C

37. adenylate kinase, EC 2.7.4.3
   AMP + ATP -> 2 ADP  (cytoplasm)
   Genes: YDL166C or YDR226W

38. allantoinase, reaction, EC 3.5.2.5
   allantoin + H2O <-> allantoate + H+  (cytoplasm)
   Genes: YIR027C
   Evidence: PMID 4604238

39. allantoate amidinohydrolase, EC 3.5.3.4
   allantoate + H2O <-> urea + ureidoglycolic acid  (cytoplasm)
   Genes: YIR029W
   Evidence: PMID 4604238

40. ureidoglycolate hydrolase, EC 4.3.2.3
   2 H+ + H2O + ureidoglycolic acid -> 2 ammonium + CO2 + glyoxylate  (cytoplasm)
   Genes: YIR032C or Seq_4084
   Evidence: PMID 1776360

41. ATP adenylyltransferase, EC 2.7.7.5, 2.7.7.53
   ADP + ATP + H+ -> P(1),P(4)-bis(5'-adenosyl) tetraphosphate + phosphate  (cytoplasm)
   Genes: YDR530C

42. Ap4A hydrolase, EC 3.6.1.29
   H2O + P(1),P(4)-bis(5'-adenosyl) tetraphosphate <-> 2 ADP + 2 H+  (cytoplasm)
   Genes: YDR305C

43. ATP adenylyltransferase, EC 2.7.7.5, 2.7.7.53
   ADP + GTP + H+ -> P1-(5'-adenosyl),P4-(5'-guanosyl) tetraphosphate + phosphate  (cytoplasm)
   Genes: YDR530C

44. ATP adenylyltransferase, EC 2.7.7.5, 2.7.7.53
   GDP + GTP + H+ -> P(1),P(4)-bis(5'-guanosyl) tetraphosphate + phosphate  (cytoplasm)
   Genes: YDR530C

45. ATPase, cytosolic, EC 3.6.1.5, 3.6.3.6
   ATP [cytoplasm] + H2O [cytoplasm] -> ADP [cytoplasm] + H+ [extracellular] + phosphate [cytoplasm]
   Genes: YER005W
   Evidence: PMID 10409709

46. deoxyadenosine deaminase, EC 3.5.4.2
   2'-deoxyadenosine + H+ + H2O -> 2'-deoxyinosine + ammonium  (cytoplasm)
   Genes: YNL141W

47. deoxyguanylate kinase (dGMP:ATP), EC 2.7.4.8
   ATP + dGMP <-> ADP + dGDP  (cytoplasm)
   Genes: YDR454C

48. nucleoside diphosphate kinase, EC 2.7.4.6
   ATP + dGDP -> ADP + dGTP  (cytoplasm)
   Genes: YKL067W

49. nucleoside diphosphatase, EC 3.6.1.5
   ADP + H2O -> AMP + H+ + phosphate  (cytoplasm)
   Genes: YER005W
   Evidence: PMID 10409709

50. nucleoside diphosphatase, EC 3.6.1.5
   GDP + H2O -> GMP + H+ + phosphate  (cytoplasm)
   Genes: YER005W
   Evidence: PMID 10409709

51. nucleoside diphosphatase, EC 3.6.1.5
   H2O + UDP -> H+ + phosphate + UMP  (cytoplasm)
   Genes: YER005W
   Evidence: PMID 10409709

52. nucleoside diphosphate kinase, EC 2.7.4.6
   ATP + dTDP -> ADP + dTTP  (cytoplasm)
   Genes: YKL067W

53. nucleoside diphosphate kinase, EC 2.7.4.6
   ATP + GDP -> ADP + GTP  (cytoplasm)
   Genes: YKL067W

54. nucleoside diphosphate kinase, EC 2.7.4.6
   ATP + dIDP <-> ADP + dITP  (cytoplasm)
   Genes: YKL067W

55. nucleoside diphosphate kinase, EC 2.7.4.6
   ATP + dUDP <-> ADP + dUTP  (cytoplasm)
   Genes: YKL067W

56. nucleoside triphosphatase, EC 3.6.1.5
   GTP + H2O -> GDP + H+ + phosphate  (cytoplasm)
   Genes: YLL001W or YLL001W or YAL035W or YER005W
   Evidence: PMID 10409709

57. nucleoside-diphosphate kinase (ATP:UDP), EC 2.7.4.6
   ATP + UDP -> ADP + UTP  (cytoplasm)
   Genes: YKL067W

58. nucleoside triphosphatase, EC 3.6.1.5
   H2O + UTP -> H+ + phosphate + UDP  (cytoplasm)
   Genes: YER005W
   Evidence: PMID 10409709

59. phosphoglucomutase, EC 5.4.2.2
   D-glucose 6-phosphate <-> D-glucose 1-phosphate  (cytoplasm)
   Genes: YKL127W
   Evidence: PMID 18042468, 8119301

60. purine-nucleoside phosphorylase, EC 2.4.2.1, 2.4.2.28, 3.2.2.3
   nicotinamide ribose + phosphate -> alpha-D-ribose 1-phosphate(2-) + H+ + nicotinamide  (cytoplasm)
   Genes: YDR400W and YLR017W and YLR209C
   Evidence: PMID 17482543

61. guanosine phosphorylase, EC 2.4.2.1
   guanosine + phosphate <-> alpha-D-ribose 1-phosphate(2-) + guanine  (mitochondrion)
   Genes: YLR209C
   Evidence: PMID 23670538

62. pyruvate kinase, EC 2.7.1.40
   ADP + H+ + phosphoenolpyruvate -> ATP + pyruvate  (cytoplasm)
   Genes: YOR347C
   Evidence: PMID 6185493

63. ribonucleotide reductase, EC 1.17.4.1
   ADP + TRX1 -> dADP + H2O + TRX1 disulphide  (cytoplasm)
   Genes: YER070W or YJL026W or YER070W

64. ribonucleotide reductase, EC 1.17.4.1
   ADP + TRX1 -> dADP + H2O + TRX1 disulphide  (nucleus)
   Genes: YER070W or YJL026W or YER070W

65. ribonucleotide reductase, EC 1.17.4.1
   CDP + TRX1 -> dCDP + H2O + TRX1 disulphide  (nucleus)
   Genes: YER070W or YJL026W or YER070W

66. ribonucleotide reductase, EC 1.17.4.1
   GDP + TRX1 -> dGDP + H2O + TRX1 disulphide  (cytoplasm)
   Genes: YER070W or YJL026W or YER070W

67. ribonucleotide reductase, EC 1.17.4.1
   GDP + TRX1 -> dGDP + H2O + TRX1 disulphide  (nucleus)
   Genes: YER070W or YJL026W or YER070W

68. sulfate adenylyltransferase, EC 2.7.7.4
   ATP + H+ + sulphate -> 5'-adenylyl sulfate + diphosphate  (cytoplasm)
   Genes: YJR010W
   Evidence: PMID 197388

69. adenylyl-sulfate kinase, EC 2.7.1.25
   5'-adenylyl sulfate + ATP -> 3'-phospho-5'-adenylyl sulfate + ADP + H+  (cytoplasm)
   Genes: YKL001C
   Evidence: PMID 1654509

70. sulfate adenylyltransferase (ADP), EC 2.7.7.5, 2.7.7.53
   ADP + H+ + sulphate -> 5'-adenylyl sulfate + phosphate  (cytoplasm)
   Genes: YDR530C
   Evidence: PMID 2556364

71. nucleoside diphosphatase, EC 3.6.1.5
   CDP + H2O -> CMP + H+ + phosphate  (cytoplasm)
   Genes: YER005W

72. nucleoside diphosphatase, EC 3.6.1.5
   H2O + IDP -> H+ + IMP + phosphate  (cytoplasm)
   Genes: YER005W

73. nucleoside diphosphate kinase, EC 2.7.4.6
   ATP + CDP -> ADP + CTP  (cytoplasm)
   Genes: YKL067W

74. nucleoside triphosphatase, EC 3.6.1.5
   CTP + H2O -> CDP + H+ + phosphate  (cytoplasm)
   Genes: YER005W

75. ribonucleotide reductase, EC 1.17.4.1
   CDP + TRX1 -> dCDP + H2O + TRX1 disulphide  (cytoplasm)
   Genes: YER070W or YJL026W or YER070W

76. nucleoside diphosphate kinase, EC 2.7.4.6
   ATP + dCDP -> ADP + dCTP  (cytoplasm)
   Genes: YKL067W

77. nucleoside diphosphate kinase, EC 2.7.4.6
   ATP + IDP -> ADP + ITP  (cytoplasm)
   Genes: YKL067W

78. nucleoside triphosphatase, EC 3.6.1.5
   H2O + ITP -> H+ + IDP + phosphate  (cytoplasm)
   Genes: YER005W

Genes: YGL248W, YOR360C, YOR155C, YGR061C, YNL141W, YML022W, YJR105W, YML035C, YJL005W, YDL166C, YDR226W, YLR359W, YNL220W, YKL001C, YIR029W, YIR027C, YDR305C, YDR530C, YER005W, YDR454C, YDR408C, YMR217W, YDL239C, YDR399W, YML056C, YMR120C, YKL067W, YLL001W, YAL035W, YGL234W, YKL127W, YMR278W, YAR015W, YOR128C, YMR300C, YKL181W, YBL068W, YHL011C, YOL061W, YDR400W, YLR017W, YLR209C, YOR347C, YER070W, YJL026W, YJR010W, YIR032C, Seq_4084

Subsystem: Purine metabolism